Ganglioside GD1a(NeuGc/NeuAc)(t18:0)

SwissLipids class SLM:000758404.
Synonyms: alpha-N-glycoloylneuraminosyl-(2->3)-beta-D-galactosyl-(1->3)-N-acetyl-beta-D-galactosaminyl-(1->4)-[N-acetyl-alpha-neuraminosyl-(2->3)]-beta-D-galactosyl-(1->4)-beta-D-glucosyl-(1<->1')-ceramide(t18:0)(2-)
Parent class: alpha-N-glycoloylneuraminosyl-(2->3)-beta-D-galactosyl-(1->3)-N-acetyl-beta-D-galactosaminyl-(1->4)-[N-acetyl-alpha-neuraminosyl-(2->3)]-beta-D-galactosyl-(1->4)-beta-D-glucosyl-(11')-ceramide(2-)
Formula: C67H113N4O41R
SMILES: [C@@]1(O[C@H]2[C@H]([C@H](O[C@H]([C@@H]2O)O[C@@H]3[C@H](O[C@@H](OC[C@@H]([C@@H]([C@@H](CCCCCCCCCCCCCC)O)O)NC(=O)*)[C@@H]([C@H]3O)O)CO)CO)O[C@H]4[C@@H]([C@H]([C@@H](O)[C@H](O4)CO)O[C@@H]5O[C@@H]([C@@H]([C@@H]([C@H]5O)O[C@]6(O[C@]([C@@H]([C@H](C6)O)NC(CO)=O)([C@@H]([C@@H](CO)O)O)[H])C([O-])=O)O)CO)NC(C)=O)(O[C@]([C@H](NC(=O)C)[C@H](C1)O)([C@@H]([C@H](O)CO)O)[H])C([O-])=O
ChEBI: CHEBI:142330
Lipid structures in the class: 85